CV subunits
Homo sapiens, MitoCarta3.0 (Rath et al. 2021, PMID:33174596)

Parent terms: is a Complex V

Members (21):
- ATP5F1C (ATP synthase F1 subunit gamma): (inner membrane)
- ATP5MF (ATP synthase membrane subunit f): (inner membrane)
- ATP5F1B (ATP synthase F1 subunit beta): (inner membrane)
- ATP5MK (ATP synthase membrane subunit k): (inner membrane)
- ATP5IF1 (ATP synthase inhibitory factor subunit 1): (matrix)
- ATP5PB (ATP synthase peripheral stalk-membrane subunit b): (inner membrane)
- ATP5ME (ATP synthase membrane subunit e): (inner membrane)
- ATP5MJ (ATP synthase membrane subunit j): (inner membrane)
- ATP5MG (ATP synthase membrane subunit g): (inner membrane)
- DMAC2L (distal membrane arm assembly component 2 like): (inner membrane)
- ATP5F1E (ATP synthase F1 subunit epsilon): (inner membrane)
- ATP5MC3 (ATP synthase membrane subunit c locus 3): (inner membrane)
- ATP5PF (ATP synthase peripheral stalk subunit F6): (inner membrane)
- ATP5MC1 (ATP synthase membrane subunit c locus 1): (inner membrane)
- MT-ATP8 (mitochondrially encoded ATP synthase 8): (inner membrane)
- MT-ATP6 (mitochondrially encoded ATP synthase 6): (inner membrane)
- ATP5PO (ATP synthase peripheral stalk subunit OSCP): (inner membrane)
- ATP5MC2 (ATP synthase membrane subunit c locus 2): (inner membrane)
- ATP5F1D (ATP synthase F1 subunit delta): (inner membrane)
- ATP5PD (ATP synthase peripheral stalk subunit d): (inner membrane)
- ATP5F1A (ATP synthase F1 subunit alpha): (inner membrane)
